Pathway figure: Intracellular localization of Rabs
Paper: Role of Rab GTPases in Membrane Traffic and Cell Physiology. ALEX H. HUTAGALUNG, et al. Physiol Rev. ;91(1):119-149. PMC3710122, FIG. 1

Caption: The intracellular localization of Rabs. A typical cell showing the intracellular localization and associated vesicle transport pathway(s) of several Rab GTPases. Rab1 regulates ER-Golgi traffic while Rab2 is involved in recycling, or retrograde traffic, from Golgi and the ERGIC back to the ER. Rab6 regulates intra-Golgi traffic. Several Rabs including Rab8, -10, and -14 regulate biosynthetic traffic from the trans-Golgi network (TGN) to the plasma membrane. The glucose transporter GLUT4 is found in vesicles that use these Rabs to reach the plasma membrane. Several secretory vesicles and granules use Rab3, -26, -27, and -37 to exocytose their cargo. Rab27 is well-studied in the melanosome transport that also relies on Rabs 32 and 38. There are numerous Rabs associated with endosomal traffic, and the most active site of localization is the early endosome. Most early endocytic steps rely on Rab5, which mediates fusion of endocytic vesicles to form the early endosome. Traffic can be directed towards the lysosome for degradation, which relies on action of Rab7, or to various recycling compartments to return factors to the plasma membrane. Rab15 directs membrane traffic from the early endosome to the recycling endosome. Rab4 and Rab11 regulate fast and slow endocytic recycling, respectively. Specialized Rab functions include Rab18-mediated regulation of lipid droplets, intracellular lipid storage sites. Rab24 and Rab33 mediate formation of the preautophagosomal structure that engulfs cellular components to form the autophagosome that is subsequently targeted to the lysosome/vacuole. Rab21 and Rab25 regulate transport of integrins to control cell adhesion and cytokinesis. Rab13 directs traffic to and regulates formation of tight junctions in polarized epithelial cells. Tight junctions define the boundary between the apical and basolateral regions of the polarized cell. Mutations in the mouse Rab23 gene lead to a severe developmental defect, open brain, because Rab23 acts downstream to negatively regulate Sonic hedgehog (Shh) signaling during dorsoventral development of the mouse spinal cord. It potentially interacts with the transcription factors activated by the Shh pathway. Rab40 also acts in a signaling pathway; it recruits components of the ubiquitination machinery to regulate Wnt signaling. There are several poorly characterized Rabs, such as Rab35. It controls plasma membrane recycling of an essential factor in cytokinesis. Rab34 and Rab39 are found on the Golgi, but it is unclear what role they play. AP, autophagosome; ERGIC, ER-Golgi intermediate compartment; ER, endoplasmic reticulum; EE, early endosome; LD, lipid droplet; LE, late endosome (multivesicular body); L/V, lysosome/vacuole; PAS, preautophagosomal structure; RE, recycling endosome; SV, secretory vesicle/granule.
